EC 5.4.99.B41: orysatinol synthase (BRENDA)

Protein:
- Os11g0189600 (H2KWF1); Oryza sativa Japonica Group, Oryza sativa Japonica Group Guangluai 15 [Xue 2018]

Reaction and mechanism:
- (3S)-2,3-epoxy-2,3-dihydrosqualene = orysatinol (reaction from bicyclic C8-cation (chair-boat form) via orysatinyl C-17 cation (chair-chair-chair form) to orysatinol, proposed reaction scheme of cyclization, overview); Oryza sativa Japonica Group [Xue 2018]

Natural substrates and products:
- (3S)-2,3-epoxy-2,3-dihydrosqualene -> orysatinol; Oryza sativa Japonica Group [Xue 2018]

Substrates and products:
- identification of compounds by GC-MS analysis; Oryza sativa Japonica Group, Oryza sativa Japonica Group Guangluai 15, Oryza sativa Japonica Group Zhonghua 11 [Xue 2018]

Function:
- identification of three key amino acid residues amongst 46 polymorphic sites that determine functional conversion between tetracyclic parkeol synthase (OsPS) and pentacyclic orysatinol synthase (OsOS), specifically, the chair-semi(chair)-chair and chair-boat-chair interconversions. Mechanism for the function conversion between OsPS and OsOS. The different orientation of a fourth amino acid residue Y257 is important for functional conversion. Three-dimensional modeling of the enzyme proteins generated by using Homo sapiens LAS structure (PDB ID 1W6K) as a template. Ligand docking; Oryza sativa Japonica Group [Xue 2018]
- evolution (molecular evolutionary analysis. Phylogenetic, network and functional analyses of OsOSC7 variants in Oryza sativa subsp. japonica and in Oryza wild-type species, overview); Oryza sativa Japonica Group [Xue 2018]
- physiological function (promiscuous OSC from Oryza sativa (OsOS) synthesizes a pentacyclic triterpene orysatinol as its main product. The OsOS gene is widely distributed in indica subspecies of cultivated rice and in wild rice accessions); Oryza sativa Japonica Group [Xue 2018]

Variants:
- A732I (site-directed mutagenesis, the mutant acquires parkeol synthase activity, EC 5.4.99.47, the mutant produces parkeol (16.8% of triterpenes) and a small amount of orysatinol (8.7% of triterpenes), compared to wild-type enzyme OsOS); Oryza sativa Japonica Group [Xue 2018]
- L124F (site-directed mutagenesis,the mutant acquires parkeol synthase activity, EC 5.4.99.47, whereas the synthesis of orysatinol is reduced in comparison to wild-type OsOS); Oryza sativa Japonica Group [Xue 2018]
- L124F/A732I (site-directed mutagenesis, the mutant acquires parkeol synthase activity, EC 5.4.99.47, whereas the synthesis of orysatinol is reduced in comparison to wild-type OsOS); Oryza sativa Japonica Group [Xue 2018]
- L124F/L365F (site-directed mutagenesis, the mutant acquires parkeol synthase activity, EC 5.4.99.47, whereas the synthesis of orysatinol is reduced in comparison to wild-type OsOS); Oryza sativa Japonica Group [Xue 2018]
- L124F/L365F/A732I (site-directed mutagenesis, the mutant acquires parkeol synthase activity, EC 5.4.99.47, whereas the synthesis of orysatinol is reduced in comparison to wild-type OsOS); Oryza sativa Japonica Group [Xue 2018]
- L365F (site-directed mutagenesis, the mutation causes decreased orysatinol production (43.7% of of triterpenes) with concomitant increases in other non-parkeol triterpenes (56.3% of triterpenes)); Oryza sativa Japonica Group [Xue 2018]

Cloning:
- gene OsOS, from leaf sheath material, DNA and amino acid sequence determination and analysis, sequence comparisons and phylogenetic analysis, quantitative RT-PCR expression analysis, recombinant expression in Pichia pastoris strain X33 under the control of the methanol-inducible promoter AOX1; Oryza sativa Japonica Group [Xue 2018]

Names used:
- 2,3-Oxidosqualene cyclase; Oryza sativa Japonica Group [Xue 2018]
- OSC; Oryza sativa Japonica Group [Xue 2018]
- OsOS; Oryza sativa Japonica Group [Xue 2018]
- OsOSC7; Oryza sativa Japonica Group [Xue 2018]
- pentacyclic orysatinol synthase; Oryza sativa Japonica Group [Xue 2018]

References:
[Xue 2018] Xue, Z.; Tan, Z.; Huang, A.; Zhou, Y.; Sun, J.; Wang, X.; Thimmappa, R.B.; Stephenson, M.J.; Osbourn, A.; Qi, X. Identification of key amino acid residues determining product specificity of 2,3-oxidosqualene cyclase in Oryza species (2018), New Phytol., 218, 1076-1088 .